Lipoprotein remodeling enabled by CETP Hsap
GO-CAM causal activity model. Organism: Homo sapiens.

Activities:
1. lipid exchange activity, enabled by CETP [direct assay: PMID 3104518]
   cholesteryl oleate + triolein => cholesteryl oleate + triolein [PMID 24293641]
   occurs in: extracellular region [PMID 3104518]
   part of: high-density lipoprotein particle remodeling [PMID 3104518]

Gene products: CETP